Decreased, Neuronal network function in adult brain leads to Neuroinflammation
Key event relationship 3073, AOP-Wiki
Upstream event: Decreased, Neuronal network function in adult brain
Downstream event: Neuroinflammation

Part of:
- Neuron defect induced early behavioral change (AOP 471)